CYP2B6
Class: enzyme
Family: CYP2 family: drug metabolising subset
Genes: human CYP2B6

Ligands:
Approved drug: sibutramine (inhibitor, inhibition; pIC50 5.8; human; PMID 23777987)
Approved drug: thiotepa (inhibitor, inhibition; pKi 5.3; human; PMID 17682072)
Approved drug: ticlopidine (inhibitor, inhibition; pIC50 6.7; human; PMID 16248836)